Curated chemical-gene interactions, Comparative Toxicogenomics Database
Organism: Sus scrofa

Interactions in context:
- the compound inhibits the reaction [SLCO1A2 protein results in increased uptake of Chlortetracycline] (PMID 31287969)
- the compound inhibits the reaction [SLCO1A2 protein results in increased uptake of estrone sulfate] (PMID 31287969)
- the compound inhibits the reaction [SLCO1A2 protein results in increased uptake of Taurocholic Acid] (PMID 31287969)
- SLCO1A2 protein results in increased uptake of the compound (PMID 31287969)

Compound: Oxytetracycline (MeSH D010118)
